# biotin synthase (BIO2, UniProt P32451)

Organism: Saccharomyces cerevisiae S288C
EC: 2.8.1.6

## Reactions catalysed
Dethiobiotin + 2 S-Adenosylmethionine + 2 Reduced ferredoxin + a sulfurated [sulfur carrier]  => Biotin + 2 L-Methionine + 2 5'-Deoxyadenosine + an unsulfurated [sulfur carrier] + 2 Oxidized ferredoxin